References for The Self-assembled I-Quartet (HCx) Artificial Water Channel (HCx-AWC) Family (TC 1.D.261)

Su, D.D., A. van der Lee, and M. Barboiu. (2024). Partitioning / self-assembly of artificial water channels - toward controlled permselectivity through bilayer membrane. Angew Chem Int Ed Engl e202413816. [Epub: Ahead of Print]